GSK2656157
Homo sapiens, Comparative Toxicogenomics Database, MeSH C000597302

GSK2656157 results in decreased activity of protein:
- CASP8 (PMID 38748041)

GSK2656157 results in increased activity of protein:
- CASP9 (PMID 38748041)

GSK2656157 results in increased splicing of mRNA:
- FLT1 (PMID 38748041)

Interactions in context:
- GSK2656157 inhibits the reaction [cannabidivarin results in increased activity of CASP8 protein] (PMID 38748041)
- GSK2656157 inhibits the reaction [cannabidivarin results in increased activity of CASP9 protein] (PMID 38748041)
- GSK2656157 inhibits the reaction [6-methoxyflavone results in increased expression of DDIT3 protein] (PMID 35400257)
- GSK2656157 inhibits the reaction [Cisplatin results in increased expression of DDIT3 protein] (PMID 34533242)
- GSK2656157 inhibits the reaction [6-methoxyflavone results in increased phosphorylation of EIF2AK3 protein] (PMID 35400257)
- GSK2656157 inhibits the reaction [6-methoxyflavone results in increased phosphorylation of EIF2S1 protein] (PMID 35400257)
- GSK2656157 inhibits the reaction [glyceryl 2-arachidonate results in increased phosphorylation of EIF2S1 protein] (PMID 32357311)
- GSK2656157 inhibits the reaction [glyceryl 2-arachidonate results in increased cleavage of PARP1 protein] (PMID 32357311)
- GSK2656157 inhibits the reaction [cannabidivarin results in increased expression of PGF mRNA] (PMID 38748041)
- GSK2656157 inhibits the reaction [cannabidivarin results in increased expression of VEGFA mRNA] (PMID 38748041)

Effects on cell and tissue processes:
- GSK2656157 inhibits the reaction [rosamultin inhibits the reaction [Cisplatin results in decreased cellular metabolic process]], in HEK293 Cells (PMID 34533242)
- GSK2656157 inhibits the reaction [[glyceryl 2-arachidonate affects reactive oxygen species metabolic process] which results in increased abundance of Reactive Oxygen Species], in Trophoblasts, Cell Line, Tumor (PMID 32357311)
